The Uncharacterized Bacterial/Archaeal 11 TMS Protein (UBAP) Family (TC 9.B.353)
============================================================

Transporter Classification Database family. Class 9: Incompletely Characterized Transport Systems; subclass 9.B: Putative transport proteins.

The Uncharacterized Bacterial/Archaeal 11 TMS Protein (UBAP) Family The majority of the members of this family have about 400 - 700 aas, an N-terminal TMS followed by a hydrophilic region of variable length, followed by about 10 variably spaced TMSs, often in a 2 + 2 + 2 + 2, etc. arrangement. The functions of these proteins are not known. They may be distantly related to the DMT superfamily (TC# 2.A.7.3).